Pathway: peptidoglycan biosynthesis
Organism: Streptococcus pyogenes serotype M3 (strain SSI-1)

Class: Cell wall biogenesis

Member: D-alanine--D-alanine ligase, gene ddl (SPs0780), UniProt P0DA51, EC 6.3.2.4
  2 D-alanine + ATP = D-alanyl-D-alanine + ADP + phosphate + H(+) [RHEA:11224]
  Cofactors: Mg(2+), Mn(2+)
  Location: Cytoplasm
  Evidence for the pathway: by sequence model
Member: Phospho-N-acetylmuramoyl-pentapeptide-transferase, gene mraY (SPs0462), UniProt P0DB43, EC 2.7.8.13
  UDP-N-acetyl-alpha-D-muramoyl-L-alanyl-gamma-D-glutamyl-L-lysyl-D-alanyl-D-alanine + di-trans,octa-cis-undecaprenyl phosphate = Mur2Ac(oyl-L-Ala-gamma-D-Glu-L-Lys-D-Ala-D-Ala)-di-trans,octa-cis-undecaprenyl diphosphate + UMP [RHEA:21920]
  Cofactors: Mg(2+)
  Location: Cell membrane; Multi-pass membrane protein
  Evidence for the pathway: by sequence model
Member: UDP-N-acetylglucosamine 1-carboxyvinyltransferase 1, gene murA1 (SPs1352), UniProt P0DC45, EC 2.5.1.7
  phosphoenolpyruvate + UDP-N-acetyl-alpha-D-glucosamine = UDP-N-acetyl-3-O-(1-carboxyvinyl)-alpha-D-glucosamine + phosphate [RHEA:18681]
  Location: Cytoplasm
  Function: Cell wall formation. Adds enolpyruvyl to UDP-N-acetylglucosamine.
  Evidence for the pathway: by sequence model
Member: UDP-N-acetylglucosamine 1-carboxyvinyltransferase 2, gene murA2 (SPs0827), UniProt P0DC47, EC 2.5.1.7
  phosphoenolpyruvate + UDP-N-acetyl-alpha-D-glucosamine = UDP-N-acetyl-3-O-(1-carboxyvinyl)-alpha-D-glucosamine + phosphate [RHEA:18681]
  Location: Cytoplasm
  Function: Cell wall formation. Adds enolpyruvyl to UDP-N-acetylglucosamine.
  Evidence for the pathway: by sequence model
Member: UDP-N-acetylenolpyruvoylglucosamine reductase, gene murB (SPs0963), UniProt P0DC49, EC 1.3.1.98
  UDP-N-acetyl-alpha-D-muramate + NADP(+) = UDP-N-acetyl-3-O-(1-carboxyvinyl)-alpha-D-glucosamine + NADPH + H(+) [RHEA:12248]
  Cofactors: FAD
  Location: Cytoplasm
  Function: Cell wall formation.
  Evidence for the pathway: by sequence model
Member: UDP-N-acetylmuramate--L-alanine ligase, gene murC (SPs1607), UniProt P0DC51, EC 6.3.2.8
  UDP-N-acetyl-alpha-D-muramate + L-alanine + ATP = UDP-N-acetyl-alpha-D-muramoyl-L-alanine + ADP + phosphate + H(+) [RHEA:23372]
  Location: Cytoplasm
  Evidence for the pathway: by sequence model
Member: UDP-N-acetylmuramoylalanine--D-glutamate ligase, gene murD (SPs0686), UniProt P0DC53, EC 6.3.2.9
  UDP-N-acetyl-alpha-D-muramoyl-L-alanine + D-glutamate + ATP = UDP-N-acetyl-alpha-D-muramoyl-L-alanyl-D-glutamate + ADP + phosphate + H(+) [RHEA:16429]
  Location: Cytoplasm
Member: UDP-N-acetylmuramoyl-L-alanyl-D-glutamate--L-lysine ligase, gene murE (SPs1575), UniProt P0DC55, EC 6.3.2.7
  UDP-N-acetyl-alpha-D-muramoyl-L-alanyl-D-glutamate + L-lysine + ATP = UDP-N-acetyl-alpha-D-muramoyl-L-alanyl-gamma-D-glutamyl-L-lysine + ADP + phosphate + H(+) [RHEA:17969]
  Location: Cytoplasm
  Evidence for the pathway: by sequence model
Member: UDP-N-acetylglucosamine--N-acetylmuramyl-(pentapeptide) pyrophosphoryl-undecaprenol N-acetylglucosamine transferase, gene murG (SPs0687), UniProt P0DC57, EC 2.4.1.227
  Mur2Ac(oyl-L-Ala-gamma-D-Glu-L-Lys-D-Ala-D-Ala)-di-trans,octa-cis-undecaprenyl diphosphate + UDP-N-acetyl-alpha-D-glucosamine = beta-D-GlcNAc-(1->4)-Mur2Ac(oyl-L-Ala-gamma-D-Glu-L-Lys-D-Ala-D-Ala)-di-trans,octa-cis-undecaprenyl diphosphate + UDP + H(+) [RHEA:23192]
  Location: Cell membrane; Peripheral membrane protein; Cytoplasmic side
  Function: Cell wall formation. Catalyzes the transfer of a GlcNAc subunit on undecaprenyl-pyrophosphoryl-MurNAc-pentapeptide (lipid intermediate I) to form undecaprenyl-pyrophosphoryl-MurNAc-(pentapeptide)GlcNAc (lipid intermediate II).
  Evidence for the pathway: by sequence model
Member: Glutamate racemase, gene murI (SPs1597), UniProt P0CZ89, EC 5.1.1.3
  L-glutamate = D-glutamate [RHEA:12813]
  Evidence for the pathway: by sequence model
